Category: 2F. COUP-TF-like receptors
Organism: Homo sapiens
Source: scConnect, family

Members (3):
- NR2F1, NR2F2, NR2F6